Reactions and enzymes of one metabolic pathway
- UDP-N-acetylmuramate-L-alanyl-gamma-D-glutamyl-meso-2,6-diaminoheptanedioate ligase (EC 6.3.2.45) [Escherichia coli K-12 mpl]; murein peptide ligase (EC 6.3.2.B2): ATP + UDP-N-acetyl-alpha-D-muramate + L-alanyl-gamma-D-glutamyl-meso-2,6-diaminoheptanedioate = ADP + phosphate + UDP-N-acetylmuramoyl-L-alanyl-gamma-D-glutamyl-meso-2,6-diaminoheptanedioate
   note: natural substrates
   ids: MetaCyc RXN0-2361; BRENDA BR51150
- N-acetyl-alpha-D-muramate 1-phosphate uridylyltransferase (EC 2.7.7.99): UDP + N-acetyl-alpha-D-muramate 1-phosphate = UDP-N-acetyl-alpha-D-muramate + phosphate
   note: natural substrates
   ids: MetaCyc RXN-18661; BRENDA BR52175
- N-acetyl-D-muramate 6-phosphate phosphatase (EC 3.1.3.105): N-acetyl-D-muramate 6-phosphate + H2O = N-acetyl-D-muramate + phosphate
   note: natural substrates
   ids: MetaCyc RXN-18659; BRENDA BR52180
- anhydro-N-acetylmuramic acid kinase (EC 2.7.1.170) [Escherichia coli K-12 anmK]: ATP + 1,6-anhydro-N-acetyl-beta-muramate + H2O = ADP + N-acetylmuramate 6-phosphate
   note: natural substrates
   ids: MetaCyc RXN0-4621; SABIO-RK 12871; BRENDA BR49617
- N-acetylmuramate 1-kinase (EC 2.7.1.221): ATP + N-acetyl-D-muramate = ADP + N-acetyl-alpha-D-muramate 1-phosphate
   note: natural substrates
   ids: MetaCyc RXN-18660; BRENDA BR52172
-  (EC 4.2.2.f): mature peptidoglycan (meso-DAP containing) = GlcNAc-1,6-anhMurNAc-L-Ala-gamma-D-Glu-meso-DAP-D-Ala + mature peptidoglycan (meso-DAP containing)
   note: natural substrates, generic
   ids: MetaCyc RXN-17391
- N-acetylmuramoyl-L-alanine amidase (EC 3.5.1.28) [Homo sapiens PGLYRP2; Mus musculus Pglyrp2; Escherichia coli K-12 amiA, amiB, amiC, amiD, ampD; Bacillus subtilis subsp. subtilis str. 168 amiE, blyA, cwlA, cwlC, cwlD, cwlH, lytC, xlyA, xlyB, yrvJ]: GlcNAc-1,6-anhMurNAc-L-Ala-gamma-D-Glu-meso-DAP-D-Ala + H2O = N-acetyl-beta-D-glucosamine-1,6-anhydro-N-acetyl-beta-D-muramate + L-alanyl-gamma-D-glutamyl-meso-2,6-diaminopimeloyl-D-alanine
   note: natural substrates
   ids: MetaCyc RXN0-5225
- beta-N-acetylhexosaminidase (EC 3.2.1.52) [Homo sapiens HEXA, HEXB, HEXD; Mus musculus Chil3, Hexa, Hexb, Hexd; Escherichia coli K-12 nagZ; Arabidopsis thaliana HEXO1, HEXO2, HEXO3; Bacillus subtilis subsp. subtilis str. 168 nagZ]: N-acetyl-beta-D-glucosamine-1,6-anhydro-N-acetyl-beta-D-muramate + H2O = N-acetyl-D-glucosamine + 1,6-anhydro-N-acetyl-beta-D-muramate
   note: natural substrates
   ids: MetaCyc RXN0-5226
- Muramoyltetrapeptide carboxypeptidase (EC 3.4.17.13) [Escherichia coli K-12 ldcA, mepS]: L-alanyl-gamma-D-glutamyl-meso-2,6-diaminopimeloyl-D-alanine + H2O = L-alanyl-gamma-D-glutamyl-meso-diaminopimelate + D-alanine
   note: natural substrates
   ids: MetaCyc RXN0-5227
- no enzyme assigned: H+ + GlcNAc-1,6-anhMurNAc-L-Ala-gamma-D-Glu-meso-DAP-D-Ala = H+ + GlcNAc-1,6-anhMurNAc-L-Ala-gamma-D-Glu-meso-DAP-D-Ala
   note: natural substrates
   ids: MetaCyc TRANS-RXN0-226
Gene names in square brackets are Swiss-Prot proteins with that EC number.

Pathway: peptidoglycan recycling II (MetaCyc pathway; reactions matched in BKMS-react)